Reaction: AH2 + 5-dehydro-D-fructose = alpha-L-sorbopyranose + A
Not balanced or not checked.
Compounds:
- AH2 (MNXM1102421; seedM:cpd11610)
- 5-dehydro-D-fructose (MNXM855; chebi:17011), C6H10O6, charge 0, SMILES O=C(CO)[C@@H](O)[C@H](O)C(=O)CO
- alpha-L-sorbopyranose (MNXM1364097; chebi:10295), C6H12O6, charge 0, SMILES OC[C@@]1(O)OC[C@H](O)[C@@H](O)[C@@H]1O
- A (MNXM35; chebi:13193), H4*, charge 0, SMILES [H][*]([H])([H])[H]

The same reaction in each source database:
- ModelSEED: L-Sorbose + A = 5-Dehydro-D-fructose + AH2

Names: L-Sorbose:acceptor 5-oxidoreductase; L-Sorbose:(acceptor) 5-oxidoreductase; R01696; sorbose dehydrogenase
EC numbers: 1.1.99.12 (sorbose dehydrogenase)
Source identifiers: ModelSEED rxn06026
MetaNetX MNXR125794
